Iodates
Homo sapiens, Comparative Toxicogenomics Database, MeSH D007452

Iodates results in decreased activity of protein:
- CA1, CA2, CA4, CA5A, CA9 (PMID 15664814)
